MNXR169866: phosphatidyl-myo-inositol dimannoside synthase

Reaction: GDP (MNXM1103285) + H(+) (MNXM1) + a 2,6-O-bis(alpha-D-mannopyranosyl)-1-phosphatidyl-1D-myo-inositol (MNXM468815) = GDP-alpha-D-mannose (MNXM1104188) + a 1,2-diacyl-sn-glycero-3-phospho-[alpha-D-mannopyranosyl-(1<->6)-D-myo-inositol] (MNXM728277)
Mass and charge balanced.
Compounds:
- GDP (MNXM1103285; chebi:58189), C10H12N5O11P2, charge -3, SMILES NC1=NC2=C(N=CN2[C@@H]2O[C@H](COP(=O)([O-])OP(=O)([O-])[O-])[C@@H](O)[C@H]2O)C(=O)N1
- H(+) (MNXM1; mnx:PROTON), H, charge 1, SMILES [H+]
- a 2,6-O-bis(alpha-D-mannopyranosyl)-1-phosphatidyl-1D-myo-inositol (MNXM468815; chebi:136624), C23H36O23P*2, charge -1, SMILES [*]C(=O)OC[C@H](COP(=O)([O-])O[C@@H]1[C@H](O[C@H]2O[C@H](CO)[C@@H](O)[C@H](O)[C@@H]2O)[C@H](O)[C@@H](O)[C@H](O)[C@H]1O[C@H]1O[C@H](CO)[C@@H](O)[C@H](O)[C@@H]1O)OC([*])=O
- GDP-alpha-D-mannose (MNXM1104188; chebi:57527), C16H23N5O16P2, charge -2, SMILES NC1=NC2=C(N=CN2[C@@H]2O[C@H](COP(=O)([O-])OP(=O)([O-])O[C@H]3O[C@H](CO)[C@@H](O)[C@H](O)[C@@H]3O)[C@@H](O)[C@H]2O)C(=O)N1
- a 1,2-diacyl-sn-glycero-3-phospho-[alpha-D-mannopyranosyl-(1<->6)-D-myo-inositol] (MNXM728277; chebi:87673), C17H26O18P*2, charge -1, SMILES [*]C(=O)OC[C@H](COP(=O)([O-])O[C@H]1[C@H](O)[C@@H](O)[C@H](O)[C@@H](O)[C@H]1O[C@H]1O[C@H](CO)[C@@H](O)[C@H](O)[C@@H]1O)OC([*])=O
EC numbers: 2.4.1.346 (phosphatidyl-myo-inositol dimannoside synthase)

The same reaction in each source database:
- Rhea 52440: a 1,2-diacyl-sn-glycero-3-phospho-[alpha-D-mannopyranosyl-(1<->6)-D-myo-inositol] + GDP-alpha-D-mannose = a 2,6-O-bis(alpha-D-mannopyranosyl)-1-phosphatidyl-1D-myo-inositol + GDP + H(+)
- ModelSEED rxn43234: GDP-mannose + 1-phosphatidyl-myo-inositol 2-mannose = GDP + CPD-19886
